Glycan: GT1c
KEGG glycan G00120
Also called: (Gal)2 (GalNAc)1 (Glc)1 (Neu5Ac)3 (Cer)1

[Properties]
Mass: 1563.4 (Cer)
Composition: (Gal)2 (GalNAc)1 (Glc)1 (Neu5Ac)3 (Cer)1

[Reactions]
UDP-D-galactose + GT2 <=> UDP + GT1c (R05953, EC 2.4.1.62)
CMP-N-acetylneuraminate + GT1c <=> CMP + GQ1c (R05954, EC 2.4.3.-)

[Pathways]
Glycosphingolipid biosynthesis - ganglio series (map00604)
Metabolic pathways (map01100)

[Classification]
Lipids > SP  Sphingolipids > SP06 Acidic glycosphingolipids > SP0601 Gangliosides

[Cross-references]
CCSD:  1294 6908 17087 26020 27843 33690 36134 37230 39424 42146
44054 44846 50226
GlycomeDB: 539
JCGGDB: JCGG-STR026384
LipidBank: GSG1109
